BU10038
Type: synthetic organic

Targets:
1. μ receptor [OPRM1] (agonist, partial agonist; pKi 9.1; human; PMID 30916003)
2. NOP receptor [OPRL1] (agonist, partial agonist; pKi 7.8; human; PMID 30916003)